A biochemical reaction

Equation
5-Methyltetrahydrofolate + L-Homocysteine <=> Tetrahydrofolate + L-Methionine

Compounds
- L-Methionine (C00073, C5H11NO2S)
- Tetrahydrofolate (C00101, C19H23N7O6)
- L-Homocysteine (C00155, C4H9NO2S)
- 5-Methyltetrahydrofolate (C00440, C20H25N7O6)

Substrate-product pairs
- L-Methionine / L-Homocysteine (RC00035)
- Tetrahydrofolate / 5-Methyltetrahydrofolate (RC00113)

Pathways
- Cysteine and methionine metabolism (map00270)
- One carbon pool by folate (map00670)
- Metabolic pathways (map01100)
- Biosynthesis of secondary metabolites (map01110)
- Biosynthesis of amino acids (map01230)

Modules
- Methionine biosynthesis, aspartate => homoserine => methionine (M00017)

The reaction described above: 5-methyltetrahydrofolate:L-homocysteine S-methyltransferase
KEGG reaction R00946

Enzymes
- methionine synthase (EC 2.1.1.13)

Orthologs
- 5-methyltetrahydrofolate--homocysteine methyltransferase (metH, MTR, K00548): human MTR; E. coli metH
- methionine synthase / methylenetetrahydrofolate reductase (NADH) (yitJ, K24042)

Cross-references
- RHEA: 11175
